Candidate Homo sapiens genes, from OCR of the figure and alias matching: GSDMD, NLRP3, CGAS

Caption: Respiratory virus activation of the inflammasome. (1) Once respiratory viruses enter the airways, (2) they encounter respiratory epithelial cells and resident immune cells, such as alveolar macrophages. Pathogen-associated molecular patterns expressed by the virus are recognized by innate sensors and activate the innate immune system. (3) Through TLR receptors, the NF-kB pathway is activated, leading to the up-regulation of NLRP3 and pro-IL-1β, which results in the inflammasome complex activation after its binding to ASC. Then, caspase-1 is cleaved and activated, which leads to the cleavage of pro-IL-1β and gasdermin D (GSDMD). Cleaved GSDMD (N-GSDMD) forms membrane pores and IL-1 β is released. The inflammasome can also be activated through cGAS and RIG-1 receptors, which recognize viral DNA and viral RNA, respectively. (4) Outcomes of inflammasome activation include inflammasome inhibition by the virus, which can easily replicate and spread, resulting in worse disease prognosis of the host. When the inflammasome is properly activated, IL-1 β production and the activation of the immune system help resolve the infection and restore lung homeostasis. Hyperactivation of the inflammasome leads to excessive inflammation and a cytokine storm, contributing to lung immunopathology, tissue damage, and worse disease prognosis. Figure created with MindtheGraph.
Paper: Breaking Bad: Inflammasome Activation by Respiratory Viruses. Julia A. Cerato, et al. Biology (Basel). 2023 Jul;12(7):943. PMC10376673, F1
Pathway figure: Breaking Bad: Inflammasome Activation by Respiratory Viruses
